Ankrah2021 - Genome scale metabolic model of Drosophila gut microbe Acetobacter pomorum (BioModels MODEL2002040003): Vitamin B2 (riboflaavin) metabolism
Organism: Acetobacter pomorum
3 reactions and 3 genes.

1. FMN adenylyltransferase (FMNAT), EC 2.7.7.2
   ATP + FMN + H+ -> FAD + Diphosphate  (cytoplasm)
   Genes: ApDm4_2578

2. FMN reductase (FMNRx), EC 1.5.1.41, 1.5.1.42, 1.5.1.-, 1.5.1.39
   FMN + H+ + NADH -> Reduced FMN + NAD+  (cytoplasm)
   Genes: ApDm4_0198

3. 5,6-dimethylbenzimidazole synthase (DMBZIDS2), EC 1.13.11.79
   Reduced FMN + H+ + NADH + O2 <-> Dialurate + 5,6-Dimethylbenzimidazole + D-Erythrose 4-phosphate + H2O + NAD+  (cytoplasm)
   Genes: ApDm4_1430

Genes: ApDm4_2578, ApDm4_0198, ApDm4_1430